adenylate kinase
Rhea reaction RHEA:12973 (part 3 of 3)

Enzyme classification: EC 2.7.4.3, adenylate kinase
Equation: AMP + ATP = 2 ADP
Participants:
- AMP [adenosine 5'-monophosphate(2−)]: CHEBI:456215; formula C10H12N5O7P, charge -2; SMILES Nc1ncnc2c1ncn2[C@@H]1O[C@H](COP(=O)([O-])[O-])[C@@H](O)[C@H]1O
- ATP [ATP(4−)]: CHEBI:30616; formula C10H12N5O13P3, charge -4; SMILES Nc1ncnc2c1ncn2[C@@H]1O[C@H](COP(=O)([O-])OP(=O)([O-])OP(=O)([O-])[O-])[C@@H](O)[C@H]1O
- 2 x ADP [ADP(3−)]: CHEBI:456216; formula C10H12N5O10P2, charge -3; SMILES Nc1ncnc2c1ncn2[C@@H]1O[C@H](COP(=O)([O-])OP(=O)([O-])[O-])[C@@H](O)[C@H]1O
Reaction SMILES (left to right): NC1=NC=NC2=C1N=CN2[C@@H]1O[C@H](COP(=O)([O-])[O-])[C@@H](O)[C@H]1O.NC1=NC=NC2=C1N=CN2[C@@H]1O[C@H](COP(=O)([O-])OP(=O)([O-])OP(=O)([O-])[O-])[C@@H](O)[C@H]1O>>NC1=NC=NC2=C1N=CN2[C@@H]1O[C@H](COP(=O)([O-])OP(=O)([O-])[O-])[C@@H](O)[C@H]1O.NC1=NC=NC2=C1N=CN2[C@@H]1O[C@H](COP(=O)([O-])OP(=O)([O-])[O-])[C@@H](O)[C@H]1O
Status: approved, chemically balanced.
Gene Ontology function: GO:0004017 AMP kinase activity
Cross-references: M-CSA M0290; Reactome R-HSA-110145.6; Reactome R-HSA-74220.7; Reactome R-HSA-110141.7; Reactome R-HSA-110144.6; EcoCyc ADENYL-KIN-RXN; MetaCyc ADENYL-KIN-RXN; KEGG R00127
Specific form of: a ribonucleoside 5'-triphosphate + AMP = a ribonucleoside 5'-diphosphate + ADP (RHEA:13749); a ribonucleoside 5'-phosphate + ATP = a ribonucleoside 5'-diphosphate + ADP (RHEA:24036)

- Photobacterium profundum (strain SS9): adk, Adenylate kinase (Q6LTE1; by sequence model)
- Photorhabdus laumondii subsp. laumondii (strain DSM 15139 / CIP 105565 / TT01) (Photorhabdus luminescens subsp. laumondii): adk, Adenylate kinase (Q7N0P5; by sequence model)
- Phytoplasma australiense: adk, Adenylate kinase (B1VAC7; by sequence model)
- Podospora anserina (strain S / ATCC MYA-4624 / DSM 980 / FGSC 10383) (Pleurage anserina): ADK1, Adenylate kinase (B2B0E2; by sequence model)
- Polaromonas naphthalenivorans (strain CJ2): adk, Adenylate kinase (A1VNK2; by sequence model)
- Polaromonas sp. (strain JS666 / ATCC BAA-500): adk, Adenylate kinase (Q129C6; by sequence model)
- Polynucleobacter asymbioticus (strain DSM 18221 / CIP 109841 / QLW-P1DMWA-1) (Polynucleobacter necessarius subsp. asymbioticus): adk, Adenylate kinase (A4SVI8; by sequence model)
- Polynucleobacter necessarius subsp. necessarius (strain STIR1): adk, Adenylate kinase (B1XTC5; by sequence model)
- Pongo abelii (Sumatran orangutan) (Pongo pygmaeus abelii): AK4, Adenylate kinase 4, mitochondrial (Q5R421; by similarity); AK2, Adenylate kinase 2, mitochondrial (Q5REI7; by sequence model)
- Porphyromonas gingivalis (strain ATCC 33277 / DSM 20709 / CIP 103683 / JCM 12257 / NCTC 11834 / 2561): adk, Adenylate kinase (B2RIY8; by sequence model)
- Porphyromonas gingivalis (strain ATCC BAA-308 / W83): adk, Adenylate kinase (Q7MW54; by sequence model)
- Prochlorococcus marinus (strain AS9601): adk, Adenylate kinase (A2BTB8; by sequence model)
- Prochlorococcus marinus (strain MIT 9211): adk, Adenylate kinase (A9BCM8; by sequence model)
- Prochlorococcus marinus (strain MIT 9215): adk, Adenylate kinase (A8G742; by sequence model)
- Prochlorococcus marinus (strain MIT 9301): adk, Adenylate kinase (A3PF28; by sequence model)
- Prochlorococcus marinus (strain MIT 9303): adk, Adenylate kinase (A2CC47; by sequence model)
- Prochlorococcus marinus (strain MIT 9313): adk, Adenylate kinase (Q7V526; by sequence model)
- Prochlorococcus marinus (strain MIT 9515): adk, Adenylate kinase (A2BYR7; by sequence model)
- Prochlorococcus marinus (strain NATL1A): adk, Adenylate kinase (A2C4Y0; by sequence model)
- Prochlorococcus marinus (strain NATL2A): adk, Adenylate kinase (Q46IS8; by sequence model)
- Prochlorococcus marinus (strain SARG / CCMP1375 / SS120): adk, Adenylate kinase (Q7V9Y1; by sequence model)
- Prochlorococcus marinus subsp. pastoris (strain CCMP1986 / NIES-2087 / MED4): adk, Adenylate kinase (Q7UZW3; by sequence model)
- Prosthecochloris aestuarii (strain DSM 271 / SK 413): adk, Adenylate kinase (B4S810; by sequence model)
- Proteus mirabilis (strain HI4320): adk, Adenylate kinase (B4F1Q2; by sequence model)
- Pseudarthrobacter chlorophenolicus (strain ATCC 700700 / DSM 12829 / CIP 107037 / JCM 12360 / KCTC 9906 / NCIMB 13794 / A6) (Arthrobacter chlorophenolicus): adk, Adenylate kinase (B8HCY6; by sequence model)
- Pseudoalteromonas atlantica (strain T6c / ATCC BAA-1087): adk, Adenylate kinase (Q15RT7; by sequence model)
- Pseudoalteromonas translucida (strain TAC 125): adk, Adenylate kinase (Q3IKQ1; by sequence model)
- Pseudomonas aeruginosa (strain ATCC 15692 / DSM 22644 / CIP 104116 / JCM 14847 / LMG 12228 / 1C / PRS 101 / PAO1): adk, Adenylate kinase (Q9HXV4; by sequence model)
- Pseudomonas aeruginosa (strain LESB58): adk, Adenylate kinase (B7V109; by sequence model)
- Pseudomonas aeruginosa (strain UCBPP-PA14): adk, Adenylate kinase (Q02RF8; by sequence model)
- Pseudomonas entomophila (strain DSM 28517 / CCUG 61470 / CECT 7985 / L48): adk, Adenylate kinase (Q1IDV1; by sequence model)
- Pseudomonas fluorescens (strain ATCC BAA-477 / NRRL B-23932 / Pf-5): adk, Adenylate kinase (Q4KHK4; by sequence model)
- Pseudomonas fluorescens (strain Pf0-1): adk, Adenylate kinase (Q3KHE3; by sequence model)
- Pseudomonas fluorescens (strain SBW25): adk, Adenylate kinase (C3KEC6; by sequence model)
- Pseudomonas paraeruginosa (strain DSM 24068 / PA7) (Pseudomonas aeruginosa (strain PA7)): adk, Adenylate kinase (A6V1A1; by sequence model)
- Pseudomonas putida (Arthrobacter siderocapsulatus): adk, Adenylate kinase (P0A137; by sequence model)
- Pseudomonas putida (strain ATCC 47054 / DSM 6125 / CFBP 8728 / NCIMB 11950 / KT2440): adk, Adenylate kinase (P0A136; by sequence model)
- Pseudomonas putida (strain ATCC 700007 / DSM 6899 / JCM 31910 / BCRC 17059 / LMG 24140 / F1): adk, Adenylate kinase (A5W880; by sequence model)
- Pseudomonas putida (strain GB-1): adk, Adenylate kinase (B0KS64; by sequence model)
- Pseudomonas putida (strain W619): adk, Adenylate kinase (B1JD29; by sequence model)
- Pseudomonas savastanoi pv. phaseolicola (strain 1448A / Race 6) (Pseudomonas syringae pv. phaseolicola (strain 1448A / Race 6)): adk, Adenylate kinase (Q48F36; by sequence model)
- Pseudomonas syringae pv. syringae (strain B728a): adk, Adenylate kinase (Q4ZWV2; by sequence model)
- Pseudomonas syringae pv. tomato (strain ATCC BAA-871 / DC3000): adk, Adenylate kinase (Q886R8; by sequence model)
- Pseudothermotoga lettingae (strain ATCC BAA-301 / DSM 14385 / NBRC 107922 / TMO) (Thermotoga lettingae): adk, Adenylate kinase (A8F4T2; by sequence model)
- Psychromonas ingrahamii (strain DSM 17664 / CCUG 51855 / 37): adk, Adenylate kinase (A1STI3; by sequence model)
- Pyrenophora tritici-repentis (strain Pt-1C-BFP) (Wheat tan spot fungus) (Drechslera tritici-repentis): adk1, Adenylate kinase (B2W0K4; by sequence model)
- Pyricularia oryzae (strain 70-15 / ATCC MYA-4617 / FGSC 8958) (Rice blast fungus) (Magnaporthe oryzae): ADK1, Adenylate kinase (A4RD93; by sequence model)
- Pyrobaculum aerophilum (strain ATCC 51768 / DSM 7523 / JCM 9630 / CIP 104966 / NBRC 100827 / IM2): PAE2972, Putative adenylate kinase (Q8ZU30; by sequence model); adkA, Adenylate kinase (Q8ZWP7)
- Pyrococcus abyssi (strain GE5 / Orsay): PYRAB11420, Putative adenylate kinase (Q9UZK4; by sequence model); adk, Adenylate kinase (Q9UZN1; by sequence model); adkA, Adenylate kinase (Q9V1V9)
- Pyrococcus furiosus (strain ATCC 43587 / DSM 3638 / JCM 8422 / Vc1): adkA, Adenylate kinase (Q8U020; by sequence model); PF1134, Putative adenylate kinase (Q8U1S1; by sequence model); adk, Adenylate kinase (Q8U207; by sequence model)
- Pyrococcus horikoshii (strain ATCC 700860 / DSM 12428 / JCM 9974 / NBRC 100139 / OT-3): adk, Adenylate kinase (O58844; by sequence model); PH1255, Putative adenylate kinase (O58998; by sequence model); adkA, Adenylate kinase (O59443)
- Ralstonia nicotianae (strain ATCC BAA-1114 / GMI1000) (Ralstonia solanacearum): adk, Adenylate kinase (Q8XWE1; by sequence model)
- Ralstonia pickettii (strain 12J): adk, Adenylate kinase (B2UB85; by sequence model)
- Rattus norvegicus (Rat): Ak2, Adenylate kinase 2, mitochondrial (P29410; by sequence model); Ak1, Adenylate kinase isoenzyme 1 (P39069; by similarity); Ak6, Adenylate kinase isoenzyme 6 (Q5EB68; by sequence model); Ak8, Adenylate kinase 8 (Q68FP8; by similarity); Ak4, Adenylate kinase 4, mitochondrial (Q9WUS0; by similarity)
- Renibacterium salmoninarum (strain ATCC 33209 / DSM 20767 / JCM 11484 / NBRC 15589 / NCIMB 2235): adk, Adenylate kinase (A9WST7; by sequence model)
- Rhizobium etli (strain ATCC 51251 / DSM 11541 / JCM 21823 / NBRC 15573 / CFN 42): adk, Adenylate kinase (Q2K9J5; by sequence model)
- Rhizobium etli (strain CIAT 652): adk, Adenylate kinase (B3PWU2; by sequence model)
- Rhizobium meliloti (strain 1021) (Ensifer meliloti) (Sinorhizobium meliloti): adk, Adenylate kinase (Q93FE6; by sequence model)
- Rhizobium rhizogenes (strain K84 / ATCC BAA-868) (Agrobacterium radiobacter): adk, Adenylate kinase (B9JDU9; by sequence model)
- Rhizorhabdus wittichii (strain DSM 6014 / CCUG 31198 / JCM 15750 / NBRC 105917 / EY 4224 / RW1) (Sphingomonas wittichii): adk, Adenylate kinase (A5V5Y1; by sequence model)
- Rhodococcus erythropolis (strain PR4 / NBRC 100887): adk, Adenylate kinase (C0ZW47; by sequence model)
- Rhodopirellula baltica (strain DSM 10527 / NCIMB 13988 / SH1): adk, Adenylate kinase (Q7UN00; by sequence model)
- Rhodospirillum centenum (strain ATCC 51521 / SW): adk, Adenylate kinase (B6IRS7; by sequence model)
- Rickettsia africae (strain ESF-5): adk, Adenylate kinase (C3PP86; by sequence model)
- Rickettsia akari (strain Hartford): adk, Adenylate kinase (A8GPC9; by sequence model)
- Rickettsia bellii (strain RML369-C): adk, Adenylate kinase (Q1RHP2; by sequence model)
- Rickettsia canadensis (strain McKiel): adk, Adenylate kinase (A8EZJ5; by sequence model)
- Rickettsia conorii (strain ATCC VR-613 / Malish 7): adk, Adenylate kinase (Q92GY7; by sequence model)
- Rickettsia felis (strain ATCC VR-1525 / URRWXCal2) (Rickettsia azadi): adk, Adenylate kinase (Q4UMQ8; by sequence model)
- Rickettsia peacockii (strain Rustic): adk, Adenylate kinase (C4K2F8; by sequence model)
- Rickettsia prowazekii (strain Madrid E): adk, Adenylate kinase (Q9ZCS6; by sequence model)
- Rickettsia rickettsii (strain Iowa): adk, Adenylate kinase (B0BUN9; by sequence model)
- Rickettsia rickettsii (strain Sheila Smith): adk, Adenylate kinase (A8GT48; by sequence model)
- Rickettsia typhi (strain ATCC VR-144 / Wilmington): adk, Adenylate kinase (Q68W99; by sequence model)
- Ruminiclostridium cellulolyticum (strain ATCC 35319 / DSM 5812 / JCM 6584 / H10) (Clostridium cellulolyticum): adk, Adenylate kinase (B8I800; by sequence model)
- Ruthia magnifica subsp. Calyptogena magnifica: adk, Adenylate kinase (A1AVD5; by sequence model)
- Saccharolobus islandicus (strain L.S.2.15 / Lassen #1) (Sulfolobus islandicus): adkA, Adenylate kinase (C3MQ83; by sequence model); LS215_1772, Putative adenylate kinase (C3MQV5; by sequence model)
- Saccharolobus islandicus (strain M.14.25 / Kamchatka #1) (Sulfolobus islandicus): adkA, Adenylate kinase (C3MVK2; by sequence model); M1425_1644, Putative adenylate kinase (C3MWU3; by sequence model)
- Saccharolobus islandicus (strain M.16.27) (Sulfolobus islandicus): adkA, Adenylate kinase (C3N5V1; by sequence model); M1627_1760, Putative adenylate kinase (C3N6L0; by sequence model)
- Saccharolobus islandicus (strain M.16.4 / Kamchatka #3) (Sulfolobus islandicus): adkA, Adenylate kinase (C4KHI0; by sequence model); M164_1691, Putative adenylate kinase (C4KI81; by sequence model)
- Saccharolobus islandicus (strain Y.G.57.14 / Yellowstone #1) (Sulfolobus islandicus): YG5714_1736, Putative adenylate kinase (C3N6Z8; by sequence model); adkA, Adenylate kinase (C3NEG7; by sequence model)
- Saccharolobus islandicus (strain Y.N.15.51 / Yellowstone #2) (Sulfolobus islandicus): YN1551_1167, Putative adenylate kinase (C3NGL3; by sequence model); adkA, Adenylate kinase (C3NH85; by sequence model)
- Saccharolobus solfataricus (strain ATCC 35092 / DSM 1617 / JCM 11322 / P2) (Sulfolobus solfataricus): SSO0461, Putative adenylate kinase (Q97ZW3; by sequence model); adkA, Adenylate kinase (Q9UX83)
- Saccharomyces cerevisiae (strain RM11-1a) (Baker's yeast): ADK1, Adenylate kinase (B3LG61; by sequence model)
- Saccharomyces cerevisiae (strain YJM789) (Baker's yeast): ADK1, Adenylate kinase (A6ZYI0; by sequence model)
- Saccharophagus degradans (strain 2-40 / ATCC 43961 / DSM 17024): adk, Adenylate kinase (Q21II4; by sequence model)
- Salinibacter ruber (strain DSM 13855 / M31): adk, Adenylate kinase (Q2S1E4; by sequence model)
- Salinispora arenicola (strain CNS-205): adk, Adenylate kinase (A8M508; by sequence model)
- Salinispora tropica (strain ATCC BAA-916 / DSM 44818 / JCM 13857 / NBRC 105044 / CNB-440): adk, Adenylate kinase (A4XBM5; by sequence model)
- Salmo salar (Atlantic salmon): ak2, Adenylate kinase 2, mitochondrial (B5XCA1; by sequence model)
- Salmonella agona (strain SL483): adk, Adenylate kinase (B5EXN0; by sequence model)
- Salmonella choleraesuis (strain SC-B67): adk, Adenylate kinase (Q57S76; by sequence model)
- Salmonella dublin (strain CT_02021853): adk, Adenylate kinase (B5FLJ7; by sequence model)
- Salmonella enteritidis PT4 (strain P125109): adk, Adenylate kinase (B5QU77; by sequence model)
- Salmonella gallinarum (strain 287/91 / NCTC 13346): adk, Adenylate kinase (B5R612; by sequence model)
- Salmonella heidelberg (strain SL476): adk, Adenylate kinase (B4T9I1; by sequence model)
- Salmonella newport (strain SL254): adk, Adenylate kinase (B4SWY1; by sequence model)
- Salmonella paratyphi A (strain AKU_12601): adk, Adenylate kinase (B5BD44; by sequence model)
- Salmonella paratyphi A (strain ATCC 9150 / SARB42): adk, Adenylate kinase (Q5PFK8; by sequence model)
- Salmonella paratyphi C (strain RKS4594): adk, Adenylate kinase (C0Q812; by sequence model)
- Salmonella schwarzengrund (strain CVM19633): adk, Adenylate kinase (B4TMG6; by sequence model)
- Salmonella typhi: adk, Adenylate kinase (P0A1V5; by sequence model)
- Salmonella typhimurium (strain LT2 / SGSC1412 / ATCC 700720): adk, Adenylate kinase (P0A1V4; by sequence model)
- Scheffersomyces stipitis (strain ATCC 58785 / CBS 6054 / NBRC 10063 / NRRL Y-11545) (Yeast) (Pichia stipitis): ADK1, Adenylate kinase (A3LV51; by sequence model)
- Sclerotinia sclerotiorum (strain ATCC 18683 / 1980 / Ss-1) (White mold) (Whetzelinia sclerotiorum): adk1, Adenylate kinase (A7E8H8; by sequence model)
- Serratia proteamaculans (strain 568): adk, Adenylate kinase (A8GAV3; by sequence model)
- Shewanella amazonensis (strain ATCC BAA-1098 / SB2B): adk, Adenylate kinase (A1S566; by sequence model)
- Shewanella baltica (strain OS155 / ATCC BAA-1091): adk, Adenylate kinase (A3D5M6; by sequence model)
- Shewanella baltica (strain OS185): adk, Adenylate kinase (A6WPI0; by sequence model)
- Shewanella baltica (strain OS195): adk, Adenylate kinase (A9L567; by sequence model)
- Shewanella baltica (strain OS223): adk, Adenylate kinase (B8E732; by sequence model)
- Shewanella denitrificans (strain OS217 / ATCC BAA-1090 / DSM 15013): adk, Adenylate kinase (Q12PB0; by sequence model)
- Shewanella frigidimarina (strain NCIMB 400): adk, Adenylate kinase (Q084C4; by sequence model)
- Shewanella halifaxensis (strain HAW-EB4): adk, Adenylate kinase (B0TP07; by sequence model)
- Shewanella loihica (strain ATCC BAA-1088 / PV-4): adk, Adenylate kinase (A3QF48; by sequence model)
- Shewanella oneidensis (strain ATCC 700550 / JCM 31522 / CIP 106686 / LMG 19005 / NCIMB 14063 / MR-1): adk, Adenylate kinase (Q8EFF5; by sequence model)
- Shewanella piezotolerans (strain WP3 / JCM 13877): adk, Adenylate kinase (B8CN03; by sequence model)
- Shewanella putrefaciens (strain CN-32 / ATCC BAA-453): adk, Adenylate kinase (A4Y7T5; by sequence model)
- Shewanella sp. (strain ANA-3): adk, Adenylate kinase (A0KY01; by sequence model)
- Shewanella sp. (strain MR-4): adk, Adenylate kinase (Q0HHZ7; by sequence model)
- Shewanella sp. (strain MR-7): adk, Adenylate kinase (Q0HU97; by sequence model)
- Shewanella sp. (strain W3-18-1): adk, Adenylate kinase (A1RIQ3; by sequence model)
- Shewanella woodyi (strain ATCC 51908 / MS32): adk, Adenylate kinase (B1KNK5; by sequence model)
- Shigella boydii serotype 18 (strain CDC 3083-94 / BS512): adk, Adenylate kinase (B2U4S7; by sequence model)
- Shigella boydii serotype 4 (strain Sb227): adk, Adenylate kinase (Q325C2; by sequence model)
- Shigella dysenteriae serotype 1 (strain Sd197): adk, Adenylate kinase (Q32J54; by sequence model)
- Shigella flexneri: adk, Adenylate kinase (Q83M40; by sequence model)
- Shigella flexneri serotype 5b (strain 8401): adk, Adenylate kinase (Q0T7B1; by sequence model)
- Shigella sonnei (strain Ss046): adk, Adenylate kinase (Q3Z4S5; by sequence model)
- Shouchella clausii (strain KSM-K16) (Alkalihalobacillus clausii): adk, Adenylate kinase (Q5WLP1; by sequence model)
- Sinorhizobium medicae (strain WSM419) (Ensifer medicae): adk, Adenylate kinase (A6U880; by sequence model)
- Sodalis glossinidius (strain morsitans): adk, Adenylate kinase (Q2NV57; by sequence model)
- Solanum tuberosum (Potato): ADK, Adenylate kinase (Q8HSW1; by similarity)
- Solidesulfovibrio magneticus (strain ATCC 700980 / DSM 13731 / RS-1) (Desulfovibrio magneticus): adk, Adenylate kinase (C4XPE9; by sequence model)
- Sorangium cellulosum (strain So ce56) (Polyangium cellulosum (strain So ce56)): adk, Adenylate kinase (A9FGE0; by sequence model)
- Sphingopyxis alaskensis (strain DSM 13593 / LMG 18877 / RB2256) (Sphingomonas alaskensis): adk, Adenylate kinase (Q1GPC0; by sequence model)
- Sporosarcina globispora (Bacillus globisporus): adk, Adenylate kinase (P84139; by sequence model)
- Staphylococcus aureus (strain COL): adk, Adenylate kinase (Q5HDX9; by sequence model)
- Staphylococcus aureus (strain MRSA252): adk, Adenylate kinase (Q6GEK4; by sequence model)
- Staphylococcus aureus (strain MSSA476): adk, Adenylate kinase (Q6G792; by sequence model)
- Staphylococcus aureus (strain MW2): adk, Adenylate kinase (P65202; by sequence model)
- Staphylococcus aureus (strain Mu50 / ATCC 700699): adk, Adenylate kinase (P65201; by sequence model)
- Staphylococcus aureus (strain N315): adk, Adenylate kinase (P99062; by sequence model)
- Staphylococcus carnosus: adk, Adenylate kinase (P35141; by similarity)
- Staphylococcus epidermidis (strain ATCC 12228 / FDA PCI 1200): adk, Adenylate kinase (Q8CRI0; by sequence model)
- Staphylococcus epidermidis (strain ATCC 35984 / DSM 28319 / BCRC 17069 / CCUG 31568 / BM 3577 / RP62A): adk, Adenylate kinase (Q5HM20; by sequence model)
- Stenotrophomonas maltophilia (strain K279a): adk, Adenylate kinase (B2FT48; by sequence model)
- Stenotrophomonas maltophilia (strain R551-3): adk, Adenylate kinase (B4SI37; by sequence model)
- Streptococcus agalactiae serotype III (strain NEM316): adk, Adenylate kinase (P65203; by sequence model)
- Streptococcus agalactiae serotype Ia (strain ATCC 27591 / A909 / CDC SS700): adk, Adenylate kinase (Q3K3U8; by sequence model)
- Streptococcus agalactiae serotype V (strain ATCC BAA-611 / 2603 V/R): adk, Adenylate kinase (P65204; by sequence model)
- Streptococcus equi subsp. equi (strain 4047): adk, Adenylate kinase (C0M6X3; by sequence model)
- Streptococcus equi subsp. zooepidemicus (strain H70): adk, Adenylate kinase (C0ME26; by sequence model)
- Streptococcus gordonii (strain Challis / ATCC 35105 / BCRC 15272 / CH1 / DL1 / V288): adk, Adenylate kinase (A8AZK4; by sequence model)
- Streptococcus mutans serotype c (strain ATCC 700610 / UA159): adk, Adenylate kinase (Q8DS33; by sequence model)
- Streptococcus pneumoniae (strain 70585): adk, Adenylate kinase (C1CAN3; by sequence model)
- Streptococcus pneumoniae (strain ATCC 700669 / Spain 23F-1): adk, Adenylate kinase (B8ZKQ1; by sequence model)
- Streptococcus pneumoniae (strain ATCC BAA-255 / R6): adk, Adenylate kinase (Q8DRD4; by sequence model)
- Streptococcus pneumoniae (strain CGSP14): adk, Adenylate kinase (B2IS63; by sequence model)
- Streptococcus pneumoniae (strain Hungary19A-6): adk, Adenylate kinase (B1I8L9; by sequence model)
- Streptococcus pneumoniae (strain JJA): adk, Adenylate kinase (C1CC27; by sequence model)
- Streptococcus pneumoniae (strain P1031): adk, Adenylate kinase (C1CIB8; by sequence model)
- Streptococcus pneumoniae (strain Taiwan19F-14): adk, Adenylate kinase (C1CPA9; by sequence model)
- Streptococcus pneumoniae serotype 19F (strain G54): adk, Adenylate kinase (B5E6H6; by sequence model)
- Streptococcus pneumoniae serotype 2 (strain D39 / NCTC 7466): adk, Adenylate kinase (Q04ML5; by sequence model)
- Streptococcus pneumoniae serotype 4 (strain ATCC BAA-334 / TIGR4): adk, Adenylate kinase (Q97SU1; by sequence model)
- Streptococcus pyogenes serotype M1: adk, Adenylate kinase (P69882; by sequence model)
- Streptococcus pyogenes serotype M12 (strain MGAS2096): adk, Adenylate kinase (Q1JE38; by sequence model)
- Streptococcus pyogenes serotype M12 (strain MGAS9429): adk, Adenylate kinase (Q1JNZ6; by sequence model)
- Streptococcus pyogenes serotype M18 (strain MGAS8232): adk, Adenylate kinase (Q8P2Z4; by sequence model)
- Streptococcus pyogenes serotype M2 (strain MGAS10270): adk, Adenylate kinase (Q1JJ40; by sequence model)
- Streptococcus pyogenes serotype M28 (strain MGAS6180): adk, Adenylate kinase (Q48VS8; by sequence model)
- Streptococcus pyogenes serotype M3 (strain ATCC BAA-595 / MGAS315): adk, Adenylate kinase (P0DB92; by sequence model)
- Streptococcus pyogenes serotype M3 (strain SSI-1): adk, Adenylate kinase (P0DB93; by sequence model)
- Streptococcus pyogenes serotype M4 (strain MGAS10750): adk, Adenylate kinase (Q1J8Z2; by sequence model)
- Streptococcus pyogenes serotype M49 (strain NZ131): adk, Adenylate kinase (B5XJ57; by sequence model)
- Streptococcus pyogenes serotype M5 (strain Manfredo): adk, Adenylate kinase (A2RC35; by sequence model)
- Streptococcus pyogenes serotype M6 (strain ATCC BAA-946 / MGAS10394): adk, Adenylate kinase (Q5XEB4; by sequence model)
- Streptococcus sanguinis (strain SK36): adk, Adenylate kinase (A3CK85; by sequence model)
- Streptococcus suis (strain 05ZYH33): adk, Adenylate kinase (A4VSH4; by sequence model)
- Streptococcus suis (strain 98HAH33): adk, Adenylate kinase (A4VYR4; by sequence model)
- Streptococcus thermophilus (strain ATCC BAA-250 / LMG 18311): adk, Adenylate kinase (Q5M2D4; by sequence model)
- Streptococcus thermophilus (strain ATCC BAA-491 / LMD-9): adk, Adenylate kinase (Q03IH2; by sequence model)
- Streptococcus thermophilus (strain CNRZ 1066): adk, Adenylate kinase (Q5LXT2; by sequence model)
- Streptococcus uberis (strain ATCC BAA-854 / 0140J): adk, Adenylate kinase (B9DSX1; by sequence model)
- Streptomyces avermitilis (strain ATCC 31267 / DSM 46492 / JCM 5070 / NBRC 14893 / NCIMB 12804 / NRRL 8165 / MA-4680): adk, Adenylate kinase (Q82DM5; by sequence model)
- Streptomyces coelicolor (strain ATCC BAA-471 / A3(2) / M145): adk, Adenylate kinase (P43414; by sequence model)
- Streptomyces griseus: adk, Adenylate kinase (P53398; by similarity)
- Streptomyces griseus subsp. griseus (strain JCM 4626 / CBS 651.72 / NBRC 13350 / KCC S-0626 / ISP 5235): adk, Adenylate kinase (B1W3Y6; by sequence model)
- Streptomyces lividans: adk, Adenylate kinase (P49974; by sequence model)
- Streptomyces scabiei: adk, Adenylate kinase (P43417; by similarity)
- Sulfolobus acidocaldarius (strain ATCC 33909 / DSM 639 / JCM 8929 / NBRC 15157 / NCIMB 11770): adkA, Adenylate kinase (P35028)
- Sulfurisphaera tokodaii (strain DSM 16993 / JCM 10545 / NBRC 100140 / 7) (Sulfolobus tokodaii): adkA, Adenylate kinase (Q975K4); STK_01760, Putative adenylate kinase (Q976L5; by sequence model)
- Sulfurovum sp. (strain NBC37-1): adk, Adenylate kinase (A6QAE9; by sequence model)
- Symbiobacterium thermophilum (strain DSM 24528 / JCM 14929 / IAM 14863 / T): adk, Adenylate kinase (Q67JW4; by sequence model)
- Synechococcus elongatus (strain ATCC 33912 / PCC 7942 / FACHB-805) (Anacystis nidulans R2): adk, Adenylate kinase (Q31L26; by sequence model)
- Synechococcus sp. (strain ATCC 27144 / PCC 6301 / SAUG 1402/1) (Anacystis nidulans): adk, Adenylate kinase (O24706; by sequence model)
- Synechococcus sp. (strain CC9311): adk, Adenylate kinase (Q0ID24; by sequence model)
- Synechococcus sp. (strain CC9902): adk, Adenylate kinase (Q3AW74; by sequence model)
- Synechococcus sp. (strain JA-2-3B'a(2-13)) (Cyanobacteria bacterium Yellowstone B-Prime): adk, Adenylate kinase (Q2JIK8; by sequence model)
- Synechococcus sp. (strain JA-3-3Ab) (Cyanobacteria bacterium Yellowstone A-Prime): adk, Adenylate kinase (Q2JV96; by sequence model)
- Synechococcus sp. (strain RCC307): adk, Adenylate kinase (A5GVX9; by sequence model)
- Synechococcus sp. (strain WH7803): adk, Adenylate kinase (A5GIS6; by sequence model)
- Synechocystis sp. (strain ATCC 27184 / PCC 6803 / Kazusa): adk2, Adenylate kinase 2 (P72641; by sequence model); adk1, Adenylate kinase 1 (P73302; by sequence model)
- Syntrophobacter fumaroxidans (strain DSM 10017 / MPOB): adk, Adenylate kinase (A0LIL1; by sequence model)
- Syntrophomonas wolfei subsp. wolfei (strain DSM 2245B / Goettingen): adk, Adenylate kinase (Q0AUK1; by sequence model)
- Syntrophotalea carbinolica (strain DSM 2380 / NBRC 103641 / GraBd1) (Pelobacter carbinolicus): adk, Adenylate kinase (Q3A6M6; by sequence model)
- Talaromyces marneffei (Penicillium marneffei): adk1, Adenylate kinase (B2CNY4; by sequence model)
- Teredinibacter turnerae (strain ATCC 39867 / T7901): adk, Adenylate kinase (C5BRP4; by sequence model)
- Thermoanaerobacter pseudethanolicus (strain ATCC 33223 / 39E) (Clostridium thermohydrosulfuricum): adk, Adenylate kinase (B0KCM0; by sequence model)
- Thermoanaerobacter sp. (strain X514): adk, Adenylate kinase (B0K5R3; by sequence model)
- Thermobifida fusca (strain YX): adk, Adenylate kinase (Q47LL4; by sequence model)
- Thermococcus gammatolerans (strain DSM 15229 / JCM 11827 / EJ3): adkA, Adenylate kinase (C5A261; by sequence model); adk, Adenylate kinase (C5A5D0; by sequence model); TGAM_1188, Putative adenylate kinase (C5A628; by sequence model)
- Thermococcus kodakarensis (strain ATCC BAA-918 / JCM 12380 / KOD1) (Pyrococcus kodakaraensis (strain KOD1)): TK0338, Putative adenylate kinase (Q5JG26; by sequence model); adk, Adenylate kinase (Q5JH68; by sequence model); adkA, Adenylate kinase (Q5JJH2; by sequence model)
- Thermococcus onnurineus (strain NA1): adkA, Adenylate kinase (B6YSN8; by sequence model); TON_0562, Putative adenylate kinase (B6YUL3; by sequence model); adk, Adenylate kinase (B6YVU5; by sequence model)
- Thermococcus sibiricus (strain DSM 12597 / MM 739): adkA, Adenylate kinase (C6A184; by sequence model); adk, Adenylate kinase (C6A2Q1; by sequence model)
- Thermodesulfovibrio yellowstonii (strain ATCC 51303 / DSM 11347 / YP87): adk, Adenylate kinase (B5YHP1; by sequence model)
- Thermoplasma acidophilum (strain ATCC 25905 / DSM 1728 / JCM 9062 / NBRC 15155 / AMRC-C165): adkA, Adenylate kinase (Q9HIT1); Ta0570, Putative adenylate kinase (Q9HKM7; by sequence model)
- Thermoplasma volcanium (strain ATCC 51530 / DSM 4299 / JCM 9571 / NBRC 15438 / GSS1): TV0621, Putative adenylate kinase (Q97B38; by sequence model); adkA, Adenylate kinase (Q97BV2)
- Thermosipho africanus (strain TCF52B): adk, Adenylate kinase (B7IHW7; by sequence model)
- Thermosipho melanesiensis (strain DSM 12029 / CIP 104789 / BI429): adk, Adenylate kinase (A6LLN4; by sequence model)
- Thermosynechococcus vestitus (strain NIES-2133 / IAM M-273 / BP-1): adk, Adenylate kinase (Q8DML4; by sequence model)
- Thermotoga maritima (strain ATCC 43589 / DSM 3109 / JCM 10099 / NBRC 100826 / MSB8): adk, Adenylate kinase (Q9X1I8; by sequence model)
- Thermotoga neapolitana: adk, Adenylate kinase (Q8GGL2; by sequence model)
- Thermotoga neapolitana (strain ATCC 49049 / DSM 4359 / NBRC 107923 / NS-E): adk, Adenylate kinase (B9K8A7; by sequence model)
- Thermotoga petrophila (strain ATCC BAA-488 / DSM 13995 / JCM 10881 / RKU-1): adk, Adenylate kinase (A5IMA4; by sequence model)
- Thermotoga sp. (strain RQ2): adk, Adenylate kinase (B1LBL9; by sequence model)
- Thermus thermophilus (strain ATCC 27634 / DSM 579 / HB8): adk, Adenylate kinase (Q5SHQ9; by sequence model)
- Thermus thermophilus (strain ATCC BAA-163 / DSM 7039 / HB27): adk, Adenylate kinase (Q72I25; by sequence model)
- Thiobacillus denitrificans (strain ATCC 25259 / T1): adk, Adenylate kinase (Q3SIR8; by sequence model)
- Tolumonas auensis (strain DSM 9187 / NBRC 110442 / TA 4): adk, Adenylate kinase (C4L8U2; by sequence model)
- Treponema denticola (strain ATCC 35405 / DSM 14222 / CIP 103919 / JCM 8153 / KCTC 15104): adk, Adenylate kinase (Q73NP0; by sequence model)
- Treponema pallidum (strain DSM 117211 / Nichols): adk, Adenylate kinase (O83604; by sequence model)
- Treponema pallidum subsp. pallidum (strain SS14): adk, Adenylate kinase (B2S3I6; by sequence model)
- Trichlorobacter lovleyi (strain ATCC BAA-1151 / DSM 17278 / SZ) (Geobacter lovleyi): adk, Adenylate kinase (B3E851; by sequence model)
- Trichodesmium erythraeum (strain IMS101): adk, Adenylate kinase (Q110C6; by sequence model)
- Trichomonas vaginalis: Adenylate kinase (P49983; by similarity)
- Tropheryma whipplei (strain TW08/27) (Whipple's bacillus): adk, Adenylate kinase (Q83I60; by sequence model)
- Tropheryma whipplei (strain Twist) (Whipple's bacillus): adk, Adenylate kinase (Q83G05; by sequence model)
- Trypanosoma brucei rhodesiense: Adenylate kinase (O61069; by similarity)
- Ureaplasma parvum serovar 3 (strain ATCC 27815 / 27 / NCTC 11736): adk, Adenylate kinase (B1AIP0; by sequence model)
- Ureaplasma parvum serovar 3 (strain ATCC 700970): adk, Adenylate kinase (Q9PQP0; by sequence model)
- Ureaplasma urealyticum serovar 10 (strain ATCC 33699 / Western): adk, Adenylate kinase (B5ZB60; by sequence model)
- Vanderwaltozyma polyspora (strain ATCC 22028 / DSM 70294 / BCRC 21397 / CBS 2163 / NBRC 10782 / NRRL Y-8283 / UCD 57-17) (Kluyveromyces polysporus): ADK1, Adenylate kinase (A7THY5; by sequence model)
- Variovorax paradoxus (strain S110): adk, Adenylate kinase (C5CKV9; by sequence model)
- Verminephrobacter eiseniae (strain EF01-2): adk, Adenylate kinase (A1WSH6; by sequence model)
- Vesicomyosocius okutanii subsp. Calyptogena okutanii (strain HA): adk, Adenylate kinase (A5CXT4; by sequence model)
- Vibrio atlanticus (strain LGP32) (Vibrio splendidus (strain Mel32)): adk, Adenylate kinase (B7VII5; by sequence model)
- Vibrio campbellii (strain ATCC BAA-1116): adk, Adenylate kinase (A7MT47; by sequence model)
- Vibrio cholerae serotype O1 (strain ATCC 39315 / El Tor Inaba N16961): adk, Adenylate kinase (Q9KTB7; by sequence model)
- Vibrio cholerae serotype O1 (strain ATCC 39541 / Classical Ogawa 395 / O395): adk, Adenylate kinase (A5F2U0; by sequence model)
- Vibrio cholerae serotype O1 (strain M66-2): adk, Adenylate kinase (C3LTN4; by sequence model)
- Vibrio parahaemolyticus serotype O3:K6 (strain RIMD 2210633): adk, Adenylate kinase (Q87RH4; by sequence model)
- Vibrio vulnificus (strain CMCP6): adk, Adenylate kinase (Q8DFM1; by sequence model)
- Vibrio vulnificus (strain YJ016): adk, Adenylate kinase (Q7MMR5; by sequence model)
- Wigglesworthia glossinidia brevipalpis: adk, Adenylate kinase (Q8D227; by sequence model)
- Wolbachia pipientis subsp. Culex pipiens (strain wPip): adk, Adenylate kinase (B3CN46; by sequence model)
- Wolbachia pipientis wMel: adk, Adenylate kinase (Q73HA6; by sequence model)
- Wolbachia sp. subsp. Brugia malayi (strain TRS): adk, Adenylate kinase (Q5GSW4; by sequence model)
- Wolbachia sp. subsp. Drosophila simulans (strain wRi): adk, Adenylate kinase (C0R2Y9; by sequence model)
- Wolinella succinogenes (strain ATCC 29543 / DSM 1740 / CCUG 13145 / JCM 31913 / LMG 7466 / NCTC 11488 / FDC 602W) (Vibrio succinogenes): adk, Adenylate kinase (Q7M8A5; by sequence model)
- Xanthobacter versatilis: adk, Adenylate kinase (A7IPP9; by sequence model)
- Xanthomonas campestris pv. campestris (strain 8004): adk, Adenylate kinase (Q4UYC6; by sequence model)
- Xanthomonas campestris pv. campestris (strain ATCC 33913 / DSM 3586 / NCPPB 528 / LMG 568 / P 25): adk, Adenylate kinase (Q8P5P5; by sequence model)
- Xanthomonas campestris pv. campestris (strain B100): adk, Adenylate kinase (B0RP52; by sequence model)
- Xanthomonas citri pv. citri (strain 306): adk, Adenylate kinase (Q8PH23; by sequence model)
- Xanthomonas euvesicatoria pv. vesicatoria (strain 85-10) (Xanthomonas campestris pv. vesicatoria): adk, Adenylate kinase (Q3BPM9; by sequence model)
- Xanthomonas oryzae pv. oryzae (strain KACC10331 / KXO85): adk, Adenylate kinase (Q5H4A4; by sequence model)
- Xanthomonas oryzae pv. oryzae (strain MAFF 311018): adk, Adenylate kinase (Q2P743; by sequence model)
- Xenopus laevis (African clawed frog): ak8, Adenylate kinase 8 (Q5M7G4; by similarity); ak2, Adenylate kinase 2, mitochondrial (Q8AVD3; by sequence model)
- Xenopus tropicalis (Western clawed frog) (Silurana tropicalis): ak2, Adenylate kinase 2, mitochondrial (Q28F55; by sequence model); ak8, Adenylate kinase 8 (Q6P618; by similarity)
- Xylella fastidiosa (strain 9a5c): adk, Adenylate kinase (Q9PGM3; by sequence model)
- Xylella fastidiosa (strain M12): adk, Adenylate kinase (B0U1U0; by sequence model)
- Xylella fastidiosa (strain M23): adk, Adenylate kinase (B2I757; by sequence model)
- Xylella fastidiosa (strain Temecula1 / ATCC 700964): adk, Adenylate kinase (Q87ES6; by sequence model)
- Yarrowia lipolytica (strain CLIB 122 / E 150) (Yeast) (Candida lipolytica): ADK1, Adenylate kinase (Q6CG57; by sequence model)
- Yersinia enterocolitica: adk, Adenylate kinase (P43412; by sequence model)
- Yersinia enterocolitica serotype O:8 / biotype 1B (strain NCTC 13174 / 8081): adk, Adenylate kinase (A1JNB1; by sequence model)
- Yersinia pestis: adk, Adenylate kinase (O69172; by sequence model)
- Yersinia pestis (strain Pestoides F): adk, Adenylate kinase (A4TPA4; by sequence model)
- Yersinia pestis bv. Antiqua (strain Angola): adk, Adenylate kinase (A9R0Q7; by sequence model)
- Yersinia pestis bv. Antiqua (strain Antiqua): adk, Adenylate kinase (Q1C4P9; by sequence model)
- Yersinia pestis bv. Antiqua (strain Nepal516): adk, Adenylate kinase (Q1CL27; by sequence model)
- Yersinia pseudotuberculosis serotype I (strain IP32953): adk, Adenylate kinase (Q66DP7; by sequence model)
- Yersinia pseudotuberculosis serotype IB (strain PB1/+): adk, Adenylate kinase (B2K6Z6; by sequence model)
- Yersinia pseudotuberculosis serotype O:1b (strain IP 31758): adk, Adenylate kinase (A7FL86; by sequence model)
- Yersinia pseudotuberculosis serotype O:3 (strain YPIII): adk, Adenylate kinase (B1JHN1; by sequence model)
- Zymomonas mobilis subsp. mobilis (strain ATCC 31821 / ZM4 / CP4): adk, Adenylate kinase (Q5NQ43; by sequence model)

Literature: PMID:10398370, PMID:21080915, PMID:16664952, PMID:15630091, PMID:18162585, PMID:23416111, PMID:2850178
